Organism: Homo sapiens

Regulation collected from pathway and interaction resources:
Signalling regulators without a cited paper, each activates [this gene product]: PRKCA [Wang]

Intercellular roles and location: intracellular, transmembrane

Target: NDUFB2
Identifier: O95178
Protein name: NADH dehydrogenase [ubiquinone] 1 beta subcomplex subunit 2, mitochondrial